dTDP-5-dimethyl-L-lyxose (cpd09224) in ModelSEED biochemistry

formula C17H26N2O15P2, charge -2, mass 560.0; SMILES Cc1cn([C@H]2C[C@H](O)[C@@H](COP(=O)([O-])OP(=O)([O-])O[C@H]3OC(C)(C)[C@H](O)[C@@H](O)[C@H]3O)O2)c(=O)[nH]c1=O; InChIKey DVDRTBMEUQUIJJ-FNTRQBMGSA-L

Synonyms: dTDP-4-O-demethyl-beta-L-noviose; dTDP-4-O-demethyl-beta-L-noviose(2-); dTDP-5,5-di-C-methyl-beta-L-lyxose; dTDP-5,5-dimethyl-beta-L-lyxose(2-); dTDP-5-methyl-beta-L-rhamnose; dTDP-beta-L-noviose; thymidine 5'-[3-(5,5-di-C-methyl-beta-L-lyxopyranosyl) diphosphate]

KEGG C12481; MetaCyc CPD-15496; ChEBI 74153

Formed in:
- S-Adenosyl-L-methionine + dTDP-rhamnose <=> S-Adenosyl-homocysteine + H+ + dTDP-5-dimethyl-L-lyxose (rxn04577)
- NADH + H+ + dTDP-4-oxo-5-C-methyl-L-rhamnose <=> NAD + dTDP-5-dimethyl-L-lyxose (rxn40253)
Consumed in:
- 2 S-Adenosyl-L-methionine + Coumermic acid + 2 dTDP-5-dimethyl-L-lyxose <=> 2 S-Adenosyl-homocysteine + 4 H+ + 2 dTDP + Coumermycin D (rxn04584)
- Novobiocic acid + dTDP-5-dimethyl-L-lyxose => H+ + dTDP + Desmethyldescarbamoylnovobiocin (rxn04586, EC 2.4.1.302)
- Chlorobiocic acid + dTDP-5-dimethyl-L-lyxose => H+ + dTDP + Novclobiocin 105 (rxn04589)